Pyridoxal 5'-phosphate salvage in Actinobacillus pleuropneumoniae serotype 5b (strain L20)

Class: Cofactor metabolism

Sub-pathway: pyridoxal 5'-phosphate from pyridoxal
Step 1 of 1: Pyridoxal kinase PdxY, gene pdxY (APL_1485), UniProt A3N2D3, EC 2.7.1.35
  pyridoxal + ATP = pyridoxal 5'-phosphate + ADP + H(+) [RHEA:10224]
  Cofactors: Mg(2+)
  Function: Pyridoxal kinase involved in the salvage pathway of pyridoxal 5'-phosphate (PLP). Catalyzes the phosphorylation of pyridoxal to PLP.
  Evidence for the pathway: by sequence model

Sub-pathway: pyridoxal 5'-phosphate from pyridoxamine 5'-phosphate
Step 1 of 1: Pyridoxine/pyridoxamine 5'-phosphate oxidase, gene pdxH (APL_2009), UniProt A3N3U7, EC 1.4.3.5
  pyridoxamine 5'-phosphate + O2 + H2O = pyridoxal 5'-phosphate + H2O2 + NH4(+) [RHEA:15817]
  pyridoxine 5'-phosphate + O2 = pyridoxal 5'-phosphate + H2O2 [RHEA:15149]
  Cofactors: FMN
  Evidence for the pathway: by sequence model

Sub-pathway: pyridoxal 5'-phosphate from pyridoxine 5'-phosphate
Step 1 of 1: Pyridoxine/pyridoxamine 5'-phosphate oxidase, gene pdxH (APL_2009), UniProt A3N3U7, EC 1.4.3.5
  pyridoxamine 5'-phosphate + O2 + H2O = pyridoxal 5'-phosphate + H2O2 + NH4(+) [RHEA:15817]
  pyridoxine 5'-phosphate + O2 = pyridoxal 5'-phosphate + H2O2 [RHEA:15149]
  Cofactors: FMN
  Evidence for the pathway: by sequence model
